a holo-[4-propyl-L-proline-carrier protein] (cpd48766) in ModelSEED biochemistry

formula C14H26N3O8PR2S, charge 0; SMILES *[NH2+][C@@H](COP(=O)([O-])OCC(C)(C)[C@@H](O)C(=O)NCCC(=O)NCCS)C(*)=O

MetaCyc Holo-LmbN-Peptidyl-Carrier-Proteins

Formed in:
- ergothioneyl-D-alpha-D-lincosamide + (4-propyl-L-prolyl)-[4-propyl-L-proline-carrier protein] <=> H+ + ergothioneyl-N-demethyllincomycin + a holo-[4-propyl-L-proline-carrier protein] (rxn60638)
Consumed in:
- (4-propyl-L-prolyl)adenylate + a holo-[4-propyl-L-proline-carrier protein] <=> AMP + H+ + (4-propyl-L-prolyl)-[4-propyl-L-proline-carrier protein] (rxn57698)